# Leu_leader regulon

Organism: Vibrio fischeri ES114
Source: RegPrecise 3
Regulator type: RNA regulatory element
Size: 4 genes in 1 operons
Method: comparative genomics reconstruction; positions are relative to the first gene's start codon

Regulated operons:
- leuA-leuB-leuC-leuD. Element: ATGAAAACAGTATCT... at -174 (score 36.8). Genes: leuA (VF_0295): 2-isopropylmalate synthase (EC 2.3.3.13); leuB (VF_0294): 3-isopropylmalate dehydrogenase (EC 1.1.1.85); leuC (VF_0293): 3-isopropylmalate dehydratase large subunit (EC 4.2.1.33); leuD (VF_0292): 3-isopropylmalate dehydratase small subunit (EC 4.2.1.33).

Biological process: Branched-chain amino acid biosynthesis
Regulator family: RF00512
Regulog: Leu_leader - Vibrionales
